MNXR129919: reaction in the MetaNetX namespace

Reaction: SSKQ-N-(2,4-dinitrophenyl)ethylenediamine (MNXM162280) + 2-Aminobenzoyl-KRR (MNXM164112) = 2-Aminobenzoyl-KRRSSKQ-N-(2,4-dinitrophenyl)ethylenediamine (MNXM165793) + H2O (WATER)
Not balanced or not checked.
Compounds:
- SSKQ-N-(2,4-dinitrophenyl)ethylenediamine (MNXM162280; sabiorkM:25604)
- 2-Aminobenzoyl-KRR (MNXM164112; sabiorkM:25572)
- 2-Aminobenzoyl-KRRSSKQ-N-(2,4-dinitrophenyl)ethylenediamine (MNXM165793; sabiorkM:25605)
- H2O (WATER; mnx:WATER), H2O, charge 0, SMILES [H]O[H]
EC numbers: 3.4.21

The same reaction in each source database:
- SABIO-RK 10654: H2O + 2-Aminobenzoyl-KRRSSKQ-N-(2,4-dinitrophenyl)ethylenediamine = 2-Aminobenzoyl-KRR + SSKQ-N-(2,4-dinitrophenyl)ethylenediamine
